Reaction: ditrans,tetracis-heptaprenyl-diphosphate:isopentenyl-diphosphate heptaprenylcistransferase
KEGG reaction R08751

## Equation
di-trans,poly-cis-Heptaprenyl diphosphate + Isopentenyl diphosphate <=> di-trans,poly-cis-Octaprenyl diphosphate + Diphosphate

## Compounds
- Diphosphate (C00013, H4P2O7)
- Isopentenyl diphosphate (C00129, C5H12O7P2)
- di-trans,poly-cis-Heptaprenyl diphosphate (C17436, C35H60O7P2)
- di-trans,poly-cis-Octaprenyl diphosphate (C17437, C40H68O7P2)

## Substrate-product pairs
- Isopentenyl diphosphate / di-trans,poly-cis-Octaprenyl diphosphate (RC00279)

## Enzymes
- (EC 2.5.1.-)
